# Synaptotagmin-sodium channel complex (Syt1-Scn1a-Scn1b)
Organism: Rattus norvegicus
Source: CORUM 5.0

Subunits:
1. Scn1a
2. Scn1b
3. Syt1